PPIB (Homo sapiens): relations recorded in Comparative Toxicogenomics Database
Pathway Commons computed the links between genes from records about chemicals. Many just mean that two genes share a chemical or a treatment in the cited papers.

PPIB has its expression controlled by FGF2 [PMID 37664457]; NAT10 [PMID 35877022]; NOG [PMID 27188386].
PPIB has its state changed by AQP7 [PMID 11972053, 32406909]; AQP9 [PMID 11972053, 19341753, 32406909]; AS3MT [PMID 28537708, 32406909]; CTSL [PMID 23968587, 32406909]; GSTO1 [PMID 16930657, 32406909]; OGA; PNP [PMID 12928150, 19248796, 32406909]; SLCO1B1 [PMID 16479312, 32406909].
PPIB is affected by 4,4'-sulfonyldiphenol [PMID 34186270]; Bisphenol B [PMID 34186270]; L-BMAA [PMID 27748814]; Selenium [PMID 19244175]; Vitamin E [PMID 19244175]; acetylsalicylic acid [PMID 15928584]; all-trans-retinoic acid [PMID 33167477]; arsenite(3-) [PMID 32406909]; beauvericin [PMID 29203277]; benzo[a]pyrene [PMID 17292933, 18495319]; bisphenol A [PMID 21786754, 25181051, 30903817, 34186270, 37567409]; bisphenol F [PMID 34186270]; cisplatin [PMID 15033597, 27594783]; cobalt dichloride [PMID 19376846]; copper(II) oxide [PMID 25470785]; copper(II) sulfate [PMID 19549813]; coumestrol [PMID 19167446]; cyclosporin A [PMID 20106945, 21632981, 25047351, 25562108, 27989131]; diuron [PMID 35967413]; dorsomorphin [PMID 27188386]; doxorubicin [PMID 8318687, 29803840]; enzyme inhibitor [PMID 23301498]; glycidyl methacrylate [PMID 36641056]; graphite [PMID 22157353]; ivermectin [PMID 32959892].
PPIB is affected by nickel atom [PMID 25583101]; panobinostat [PMID 26272509, 27188386]; phenylmercury acetate [PMID 26272509, 27188386]; quinomethionate [PMID 15387888]; ribonucleotide; testosterone enanthate [PMID 17440010]; thapsigargin [PMID 22378314]; trichostatin A [PMID 24935251, 26272509, 27188386]; tunicamycin [PMID 22378314, 29453283]; valproic acid [PMID 23179753, 24383497, 24935251, 26272509, 27188386, 28001369].
PPIB is in a complex with G3BP1.